7,8-dihydromonapterin (cpd23083) in ModelSEED biochemistry

formula C9H13N5O4, charge 0, mass 255.0; SMILES N=c1[nH]c2c(c(=O)[nH]1)N=C([C@H](O)[C@@H](O)CO)CN2; InChIKey YQIFAMYNGGOTFB-NJGYIYPDSA-N

Synonyms: 2-amino-6-[(1S,2S)-1,2,3-trihydroxypropyl]-7,8-dihydropteridin-4(3H)-one; DHM; H2-MPt

MetaCyc CPD-11770; ChEBI 71175

Formed in:
- Dihydroneopterin <=> 7,8-dihydromonapterin (rxn21162, EC 5.1.99.8)
- NADP + H4-MPt <=> NADPH + H+ + 7,8-dihydromonapterin (rxn26379, EC 1.5.1.-, 1.5.1.50)
- 3 H2O + dihydromonapterin-triphosphate => 3 Phosphate + 2 H+ + 7,8-dihydromonapterin (rxn26380)
Consumed in:
- 7,8-dihydromonapterin <=> Glycolaldehyde + 6-hydroxymethyl dihydropterin (rxn21163, EC 4.1.2.25)